Reaction: 2-Phytyl-1,4-naphthoquinone + S-Adenosyl-L-methionine <=> Phylloquinone + S-Adenosyl-L-homocysteine
KEGG reaction R06859

Equation:
2-Phytyl-1,4-naphthoquinone + S-Adenosyl-L-methionine <=> Phylloquinone + S-Adenosyl-L-homocysteine

Pathways:
- Ubiquinone and other terpenoid-quinone biosynthesis  Metabolic pathways  Biosynthesis of secondary metabolites

Orthologs:
- demethylmenaquinone methyltransferase / 2-methoxy-6-polyprenyl-1,4-benzoquinol methylase (ubiE, K03183): E. coli ubiE

Comment:
- demethylphylloquinone methyltransferase; MenG UbiE
